MNXR123855: reaction in the MetaNetX namespace

Reaction: a proteinogenic amino acid (MNXM1075) + 2-Oxo-7-methylthioheptanoic acid (MNXM3820) = a 2-oxo acid + L-trihomomethionine (MNXM730749)
Not balanced or not checked.
Compounds:
- a proteinogenic amino acid (MNXM1075; metacycM:Amino-Acids-20), C2H4NO2*, charge 0, SMILES [*][C@H]([NH3+])C(=O)[O-]
- 2-Oxo-7-methylthioheptanoic acid (MNXM3820; chebi:80968), C8H14O3S, charge 0, SMILES CSCCCCCC(=O)C(=O)O
- a 2-oxo acid (named as in the source reaction)
- L-trihomomethionine (MNXM730749; chebi:134633), C8H17NO2S, charge 0, SMILES CSCCCCC[C@H]([NH3+])C(=O)[O-]
EC numbers: 2.6.1

The same reaction in each source database:
- MetaCyc RXNQT-4346: 7-(methylsulfanyl)-2-oxoheptanoate + a proteinogenic amino acid <=> L-trihomomethionine + a 2-oxo carboxylate
